BMP7-AS1 (Homo sapiens): relations recorded in Comparative Toxicogenomics Database

BMP7-AS1 is affected by Aflatoxin B2 alpha [PMID 30157460].